MNXR197962: acetylajmaline esterase

Reaction: 17-O-acetylnorajmaline + H2O = H(+) + acetate + norajmaline
Mass and charge balanced.
EC numbers: 3.1.1.80 (acetylajmaline esterase)

The same reaction in each source database:
- MetaCyc RXN-8220: 17-O-acetylnorajmaline + H2O => norajmaline + acetate + H+
